Reaction: N-(1-amino-1-carboxy-2-ethyl)-glutamic acid (MNXM1093415) + phosphate (MNXM9) = O-phospho-L-serine (MNXM1094062) + L-glutamate (MNXM741173)
Not balanced or not checked.

The same reaction in each source database:
- BiGG: Phosphate + N-(1-amino-1-carboxy-2-ethyl)-glutamic acid = L-Glutamate + O-Phospho-L-serine

Names: N-(1-amino-1-carboxy-2-ethyl)-glutamic acid Synthase

Source identifiers: BiGG NACGS
MetaNetX MNXR159739
